# Endosome membrane
Organism: Homo sapiens
Source: TopDB, membrane

Members (12):
- HLA-DOA, HLA-DOB, MFSD8, MRC1, SLC9A6, SNX1, STEAP1, STEAP2, STEAP3, TLR8, TM9SF2, TMEM175